Equation: 3-hydroxy-3-(4-methylpent-3-en-1-yl)glutaryl-CoA = 7-methyl-3-oxooct-6-enoyl-CoA + acetate
Left side:
- 3-hydroxy-3-(4-methylpent-3-en-1-yl)glutaryl-CoA [3-hydroxy-3-(4-methylpent-3-en-1-yl)glutaryl-CoA(5−)]: CHEBI:57341; formula C32H47N7O20P3S, charge -5; SMILES CC(C)=CCCC(O)(CC(=O)[O-])CC(=O)SCCNC(=O)CCNC(=O)[C@H](O)C(C)(C)COP(=O)([O-])OP(=O)([O-])OC[C@H]1O[C@@H](n2cnc3c(N)ncnc32)[C@H](O)[C@@H]1OP(=O)([O-])[O-]
Right side:
- 7-methyl-3-oxooct-6-enoyl-CoA [7-methyl-3-oxooct-6-enoyl-CoA(4−)]: CHEBI:71410; formula C30H44N7O18P3S, charge -4; SMILES CC(C)=CCCC(=O)CC(=O)SCCNC(=O)CCNC(=O)[C@H](O)C(C)(C)COP(=O)([O-])OP(=O)([O-])OC[C@H]1O[C@@H](n2cnc3c(N)ncnc32)[C@H](O)[C@@H]1OP(=O)([O-])[O-]
- acetate: CHEBI:30089; formula C2H3O2, charge -1; SMILES CC(=O)[O-]
Reaction SMILES (left to right): CC(C)=CCCC(O)(CC(=O)[O-])CC(=O)SCCNC(=O)CCNC(=O)[C@H](O)C(C)(C)COP(=O)([O-])OP(=O)([O-])OC[C@H]1O[C@@H](N2C=NC3=C2N=CN=C3N)[C@H](O)[C@@H]1OP(=O)([O-])[O-]>>CC(C)=CCCC(=O)CC(=O)SCCNC(=O)CCNC(=O)[C@H](O)C(C)(C)COP(=O)([O-])OP(=O)([O-])OC[C@H]1O[C@@H](N2C=NC3=C2N=CN=C3N)[C@H](O)[C@@H]1OP(=O)([O-])[O-].CC(=O)[O-]
Status: approved, chemically balanced.

Enzymes curated in Swiss-Prot (1 proteins, 1 organisms):
- Pseudomonas aeruginosa (strain ATCC 15692 / DSM 22644 / CIP 104116 / JCM 14847 / LMG 12228 / 1C / PRS 101 / PAO1): liuE (Q9I2A0; experimental; PMID:19459965, PMID:19597963)

Literature: PMID:14339651

Enzyme classification: EC 4.1.3.26, 3-hydroxy-3-isohexenylglutaryl-CoA lyase
Gene Ontology function: GO:0047445 3-hydroxy-3-isohexenylglutaryl-CoA lyase activity
Cross-references: MetaCyc 4.1.3.26-RXN; KEGG R08090
Rhea entry RHEA:23084.
